Organism: Homo sapiens
Source: DisGeNet, disease

Members (108):
1. ACE, ACOT1, ACOX1, ACSL1, ADRA1A, ADRB3, AGT, AIFM1, AOC3, ATF3, ATP2A2, ATP2A3, BAX, BCL2, BCL2L1, BDKRB1, CASP3, CAT, CAV1, CAV3, CCL20, CD68, CHRM2, CPT1A, CPT1B, CX3CL1, CYBA, CYBB, CYP1A1, EDN1, ESRRA, FAS, FGF21, FOXO3, GCK, GPAM, GPD2, GPX1, GSR, HK1, HMOX1, HSD11B1, IAPP, ICAM1, ID1, IFNG, IGF1, IL1B, IL6, INSR
2. IRS1, IRS2, KCNJ11, LEP, LEPR, MAP3K5, MFGE8, MMP2, MMP9, MPO, MT-CO2, MT-ND1, NCF1, NEUROD1, NKX6-1, NOS2, NOS3, NQO1, PAX6, PCK1, PCSK2, PDK4, PDX1, PFKM, PKLR, PPARA, PPARG, PPARGC1A, PRKCA, PRKCD, PRKCE, PTGS2, RELA, REN, S100A6, S1PR2, S1PR4, S1PR5, SERPINE1, SIRT1, SLC2A2, SLC2A4, SLC9A1, SLC9A3, SNAP25, SOD1, SOD2, SREBF1, STS, TGFB1
3. TIMP1, TIMP2, TNF, TNFRSF1A, TP53, UCP2, VEGFA, YWHAH

Category: Alloxan Diabetes